thrombopoietin (THPO / mpl ligand)
Organism: Homo sapiens

Receptors in cell-cell communication lists:
1. MPL (Thrombopoietin receptor): listed by Kirouac 2010